Organism: Homo sapiens

Subunits
C-terminal-binding protein 1 (CTBP1, UniProt Q13363), EC 1.1.1.-. Involved in controlling the equilibrium between tubular and stacked structures in the Golgi complex. Functions in brown adipose tissue (BAT) differentiation. Corepressor targeting diverse transcription regulators such as GLIS2. Has dehydrogenase activity
DNA endonuclease RBBP8 (RBBP8, UniProt Q99708), EC 3.1.-.-. Endonuclease that cooperates with the MRE11-RAD50-NBN (MRN) complex in processing meiotic and mitotic double-strand breaks (DSBs) by ensuring both resection and intrachromosomal association of the broken ends. Functions downstream of the MRN complex and ATM, promotes ATR activation and its recruitment to DSBs in the S/G2 phase facilitating the generation of ssDNA. Component of the BRCA1-RBBP8 complex that regulates CHEK1 activation and controls cell cycle G2/M checkpoints on DNA damage. Promotes microhomology-mediated alternative end joining (A-NHEJ) during class-switch recombination and plays an essential role in chromosomal translocations.
Msx2-interacting protein (SPEN, UniProt Q96T58). May serve as a nuclear matrix platform that organizes and integrates transcriptional responses. In osteoblasts, supports transcription activation: synergizes with RUNX2 to enhance FGFR2-mediated activation of the osteocalcin FGF-responsive element (OCFRE) (By similarity). Has also been shown to be an essential corepressor protein, which probably regulates different key pathways such as the Notch pathway. Negative regulator of the Notch pathway via its interaction with RBPSUH, which prevents the association between NOTCH1 and RBPSUH, and therefore suppresses the transactivation activity of Notch signaling. Blocks the differentiation of precursor B-cells into marginal zone B-cells. Probably represses transcription via the recruitment of large complexes containing histone deacetylase proteins. May bind both to DNA and RNA.

Enzyme or complex: SHARP-CtBP1-CtIP complex